IQCK (Homo sapiens): relations recorded in Comparative Toxicogenomics Database

IQCK is affected by 2-methylcholine [PMID 21179406]; Arsenic [PMID 32525701]; Enterolactone [PMID 19167446]; Resveratrol [PMID 19167446, 19371625]; Selenium [PMID 19244175]; Vitamin E [PMID 19244175]; aflatoxin B1 [PMID 22100608, 30157460]; all-trans-retinoic acid [PMID 23724009, 33167477]; atrazine [PMID 22378314]; benzo[a]pyrene [PMID 20064835, 21632981, 26238291, 27901495, 30157460]; benzo[a]pyrene diol epoxide I [PMID 26238291]; cisplatin [PMID 27392435]; copper(II) sulfate [PMID 19549813]; coumestrol [PMID 19167446]; cyclosporin A [PMID 20106945, 25562108, 27989131]; methyl methanesulfonate [PMID 23649840]; methylmercury chloride [PMID 28001369]; nickel sulfate [PMID 22714537]; paracetamol [PMID 21420995]; sunitinib [PMID 31533062]; trichostatin A [PMID 24935251]; tunicamycin [PMID 29453283]; urethane [PMID 28818685]; valproic acid [PMID 25979313]; vorinostat [PMID 27188386].